A scenario is the conversion of a defined substrate into a defined product. Each reaction list is pooled over the scenarios named above it and their alternative paths, so a single conversion may use only some of its reactions.


Scenario: dCMP to dTMP (6 paths)
  H2O + UDP => Phosphate + H+ + UMP (EC 3.6.1.5, 3.6.1.6)
  ATP + UMP <=> ADP + UDP (EC 2.7.4.14, 2.7.4.22, 2.7.4.4)
  ATP + UDP <=> ADP + UTP (EC 2.7.4.6)
  AMP + UTP <=> ADP + UDP (EC 2.7.4.10)
  H2O + CMP <=> ribose-5-phosphate + Cytosine (EC 3.2.2.10)
  H2O + H+ + Cytosine => NH3 + Uracil (EC 3.5.4.1)
  PPi + UMP <=> Uracil + PRPP (EC 2.4.2.9)
  Phosphate + Uridine <=> Uracil + Ribose 1-phosphate (EC 2.4.2.2, 2.4.2.3)
  Phosphate + Cytidine <=> Cytosine + Ribose 1-phosphate (EC 2.4.2.2)
  H2O + Cytidine <=> D-Ribose + Cytosine (EC 3.2.2.3, 3.2.2.8)
  H2O + CMP => Phosphate + Cytidine (EC 3.1.3.5, 3.1.3.91)
  ATP + Cytidine <=> ADP + CMP + H+ (EC 2.7.1.-, 2.7.1.213, 2.7.1.48)
  ATP + CMP <=> ADP + CDP (EC 2.7.4.14, 2.7.4.25)
  H2O + CDP => Phosphate + CMP + H+ (EC 3.6.1.5, 3.6.1.6)
  H2O + UppppU => UTP + 2 H+ + UMP (EC 3.6.1.17)
  H2O + UTP => Phosphate + UDP + H+ (EC 3.6.1.15, 3.6.1.39, 3.6.1.5)
  H2O + H+ + 5-Methylcytosine => NH3 + Thymine (EC 3.5.4.1)
  Phosphate + Thymidine <=> Thymine + deoxyribose-1-phosphate (EC 2.4.2.2, 2.4.2.4)
  H2O + Trimetaphosphate => H+ + Triphosphate (EC 3.6.1.2)
  H2O + 2',3'-Cyclic UMP => H+ + 3'-UMP (EC 3.1.4.16)
  H2O + 3'-UMP => Phosphate + Uridine (EC 3.1.3.6)
  ATP + Uridine <=> ADP + H+ + UMP (EC 2.7.1.48)
  H2O + UMP => Phosphate + Uridine (EC 3.1.3.5)
  GTP + Uridine <=> GDP + H+ + UMP (EC 2.7.1.48)
  ITP + Uridine <=> H+ + IDP + UMP (EC 2.7.1.48)
  ATP + IDP <=> ADP + ITP (EC 2.7.4.6)
  H2O + 2',3'-Cyclic CMP => H+ + 3'-CMP (EC 3.1.4.16)
  H2O + 3'-CMP => Phosphate + Cytidine (EC 3.1.3.6)
  UTP + Cytidine <=> UDP + CMP + H+ (EC 2.7.1.48)
  NADPH + H+ + trdox <=> NADP + trdrd (EC 1.6.4.5, 1.8.1.9)
  GTP + Cytidine <=> GDP + CMP + H+ (EC 2.7.1.-, 2.7.1.48)
  H2O + CTP + H+ => NH3 + UTP (EC 3.5.4.13)
  ATP + NH3 + UTP <=> ADP + Phosphate + CTP + 2 H+ (EC 6.3.4.2)
  H2O + CTP => Phosphate + H+ + CDP (EC 3.6.1.15, 3.6.1.5)
  ATP + CDP <=> ADP + CTP (EC 2.7.4.6)
  H2O + ATP + L-Glutamine + UTP <=> ADP + Phosphate + L-Glutamate + CTP + 2 H+ (EC 6.3.4.2)
  H2O + Uridine => Uracil + D-Ribose (EC 3.2.2.3, 3.2.2.8)
  ATP + Thymidine <=> ADP + H+ + dTMP (EC 2.7.1.21)
  H2O + dTMP <=> Phosphate + Thymidine (EC 3.1.3.35, 3.1.3.5)
  H2O + dCMP => Phosphate + Deoxycytidine (EC 3.1.3.-, 3.1.3.5)
  ATP + Deoxycytidine <=> ADP + H+ + dCMP (EC 2.7.1.145, 2.7.1.74)
  ATP + dCMP <=> ADP + dCDP (EC 2.7.4.14, 2.7.4.25)
  H2O + dCDP => Phosphate + H+ + dCMP (EC 3.6.1.12, 3.6.1.6)
  H2O + 5-10-Methylenetetrahydrofolate + dCMP <=> Tetrahydrofolate + 5-Hydroxymethyldeoxycytidylate (EC 2.1.2.8)
  H2O + dCTP => PPi + H+ + dCMP (EC 3.6.1.12, 3.6.1.65, 3.6.1.9)
  H2O + H+ + Cytidine => NH3 + Uridine (EC 3.5.4.5)
  H2O + dTDP => Phosphate + H+ + dTMP (EC 3.6.1.5, 3.6.1.6)
  ATP + dTMP <=> ADP + dTDP (EC 2.7.4.12, 2.7.4.13, 2.7.4.9)
  ATP + dTDP <=> ADP + TTP (EC 2.7.4.6)
  H2O + TTP => Phosphate + H+ + dTDP (EC 3.6.1.15, 3.6.1.39, 3.6.1.5)
  ATP + dUMP <=> ADP + dUDP (EC 2.7.4.4, 2.7.4.9)
  ATP + dUDP <=> ADP + dUTP (EC 2.7.4.6)
  H2O + dUTP => Phosphate + H+ + dUDP (EC 3.6.1.15, 3.6.1.39)
  ATP + Deoxyuridine <=> ADP + H+ + dUMP (EC 2.7.1.21)
  5-10-Methylenetetrahydrofolate + dUMP => dTMP + Dihydrofolate (EC 2.1.1.45)
  H2O + H+ + dCTP <=> NH3 + dUTP (EC 3.5.4.13)
  ATP + dCDP <=> ADP + dCTP (EC 2.7.4.6)
  H2O + H+ + Deoxycytidine => NH3 + Deoxyuridine (EC 3.5.4.14, 3.5.4.5)
  5-10-Methylenetetrahydrofolate + dUMP + FADH2 => FAD + Tetrahydrofolate + dTMP (EC 2.1.1.148)

Scenario: dCTP to dCMP (2 paths)
  H2O + UDP => Phosphate + H+ + UMP (EC 3.6.1.5, 3.6.1.6)
  ATP + UMP <=> ADP + UDP (EC 2.7.4.14, 2.7.4.22, 2.7.4.4)
  ATP + UDP <=> ADP + UTP (EC 2.7.4.6)
  AMP + UTP <=> ADP + UDP (EC 2.7.4.10)
  H2O + CMP <=> ribose-5-phosphate + Cytosine (EC 3.2.2.10)
  H2O + H+ + Cytosine => NH3 + Uracil (EC 3.5.4.1)
  PPi + UMP <=> Uracil + PRPP (EC 2.4.2.9)
  Phosphate + Uridine <=> Uracil + Ribose 1-phosphate (EC 2.4.2.2, 2.4.2.3)
  Phosphate + Cytidine <=> Cytosine + Ribose 1-phosphate (EC 2.4.2.2)
  H2O + Cytidine <=> D-Ribose + Cytosine (EC 3.2.2.3, 3.2.2.8)
  H2O + CMP => Phosphate + Cytidine (EC 3.1.3.5, 3.1.3.91)
  ATP + Cytidine <=> ADP + CMP + H+ (EC 2.7.1.-, 2.7.1.213, 2.7.1.48)
  ATP + CMP <=> ADP + CDP (EC 2.7.4.14, 2.7.4.25)
  H2O + CDP => Phosphate + CMP + H+ (EC 3.6.1.5, 3.6.1.6)
  H2O + UppppU => UTP + 2 H+ + UMP (EC 3.6.1.17)
  H2O + UTP => Phosphate + UDP + H+ (EC 3.6.1.15, 3.6.1.39, 3.6.1.5)
  H2O + H+ + 5-Methylcytosine => NH3 + Thymine (EC 3.5.4.1)
  Phosphate + Thymidine <=> Thymine + deoxyribose-1-phosphate (EC 2.4.2.2, 2.4.2.4)
  Phosphate + Deoxyuridine <=> Uracil + deoxyribose-1-phosphate (EC 2.4.2.1, 2.4.2.23, 2.4.2.3)
  H2O + Trimetaphosphate => H+ + Triphosphate (EC 3.6.1.2)
  H2O + 2',3'-Cyclic UMP => H+ + 3'-UMP (EC 3.1.4.16)
  H2O + 3'-UMP => Phosphate + Uridine (EC 3.1.3.6)
  ATP + Uridine <=> ADP + H+ + UMP (EC 2.7.1.48)
  H2O + UMP => Phosphate + Uridine (EC 3.1.3.5)
  GTP + Uridine <=> GDP + H+ + UMP (EC 2.7.1.48)
  ITP + Uridine <=> H+ + IDP + UMP (EC 2.7.1.48)
  ATP + IDP <=> ADP + ITP (EC 2.7.4.6)
  H2O + 2',3'-Cyclic CMP => H+ + 3'-CMP (EC 3.1.4.16)
  H2O + 3'-CMP => Phosphate + Cytidine (EC 3.1.3.6)
  UTP + Cytidine <=> UDP + CMP + H+ (EC 2.7.1.48)
  NADPH + H+ + trdox <=> NADP + trdrd (EC 1.6.4.5, 1.8.1.9)
  GTP + Cytidine <=> GDP + CMP + H+ (EC 2.7.1.-, 2.7.1.48)
  H2O + CTP + H+ => NH3 + UTP (EC 3.5.4.13)
  ATP + NH3 + UTP <=> ADP + Phosphate + CTP + 2 H+ (EC 6.3.4.2)
  H2O + CTP => Phosphate + H+ + CDP (EC 3.6.1.15, 3.6.1.5)
  ATP + CDP <=> ADP + CTP (EC 2.7.4.6)
  H2O + ATP + L-Glutamine + UTP <=> ADP + Phosphate + L-Glutamate + CTP + 2 H+ (EC 6.3.4.2)
  H2O + Uridine => Uracil + D-Ribose (EC 3.2.2.3, 3.2.2.8)
  ATP + Thymidine <=> ADP + H+ + dTMP (EC 2.7.1.21)
  H2O + dTMP <=> Phosphate + Thymidine (EC 3.1.3.35, 3.1.3.5)
  H2O + dCMP => Phosphate + Deoxycytidine (EC 3.1.3.-, 3.1.3.5)
  ATP + Deoxycytidine <=> ADP + H+ + dCMP (EC 2.7.1.145, 2.7.1.74)
  ATP + dCMP <=> ADP + dCDP (EC 2.7.4.14, 2.7.4.25)
  H2O + dCDP => Phosphate + H+ + dCMP (EC 3.6.1.12, 3.6.1.6)
  H2O + 5-10-Methylenetetrahydrofolate + dCMP <=> Tetrahydrofolate + 5-Hydroxymethyldeoxycytidylate (EC 2.1.2.8)
  H2O + dCTP => PPi + H+ + dCMP (EC 3.6.1.12, 3.6.1.65, 3.6.1.9)
  H2O + H+ + Cytidine => NH3 + Uridine (EC 3.5.4.5)
  H2O + dTDP => Phosphate + H+ + dTMP (EC 3.6.1.5, 3.6.1.6)
  ATP + dTMP <=> ADP + dTDP (EC 2.7.4.12, 2.7.4.13, 2.7.4.9)
  ATP + dTDP <=> ADP + TTP (EC 2.7.4.6)
  H2O + TTP => Phosphate + H+ + dTDP (EC 3.6.1.15, 3.6.1.39, 3.6.1.5)
  ATP + dUMP <=> ADP + dUDP (EC 2.7.4.4, 2.7.4.9)
  ATP + dUDP <=> ADP + dUTP (EC 2.7.4.6)
  H2O + dUTP => Phosphate + H+ + dUDP (EC 3.6.1.15, 3.6.1.39)
  ATP + Deoxyuridine <=> ADP + H+ + dUMP (EC 2.7.1.21)
  5-10-Methylenetetrahydrofolate + dUMP => dTMP + Dihydrofolate (EC 2.1.1.45)
  ATP + dCDP <=> ADP + dCTP (EC 2.7.4.6)
  H2O + H+ + Deoxycytidine => NH3 + Deoxyuridine (EC 3.5.4.14, 3.5.4.5)
  5-10-Methylenetetrahydrofolate + dUMP + FADH2 => FAD + Tetrahydrofolate + dTMP (EC 2.1.1.148)

Scenario: dTMP to Thymine
  H2O + UDP => Phosphate + H+ + UMP (EC 3.6.1.5, 3.6.1.6)
  ATP + UMP <=> ADP + UDP (EC 2.7.4.14, 2.7.4.22, 2.7.4.4)
  ATP + UDP <=> ADP + UTP (EC 2.7.4.6)
  AMP + UTP <=> ADP + UDP (EC 2.7.4.10)
  H2O + CMP <=> ribose-5-phosphate + Cytosine (EC 3.2.2.10)
  H2O + H+ + Cytosine => NH3 + Uracil (EC 3.5.4.1)
  PPi + UMP <=> Uracil + PRPP (EC 2.4.2.9)
  Phosphate + Uridine <=> Uracil + Ribose 1-phosphate (EC 2.4.2.2, 2.4.2.3)
  Phosphate + Cytidine <=> Cytosine + Ribose 1-phosphate (EC 2.4.2.2)
  H2O + Cytidine <=> D-Ribose + Cytosine (EC 3.2.2.3, 3.2.2.8)
  H2O + CMP => Phosphate + Cytidine (EC 3.1.3.5, 3.1.3.91)
  ATP + Cytidine <=> ADP + CMP + H+ (EC 2.7.1.-, 2.7.1.213, 2.7.1.48)
  ATP + CMP <=> ADP + CDP (EC 2.7.4.14, 2.7.4.25)
  H2O + CDP => Phosphate + CMP + H+ (EC 3.6.1.5, 3.6.1.6)
  H2O + UppppU => UTP + 2 H+ + UMP (EC 3.6.1.17)
  H2O + UTP => Phosphate + UDP + H+ (EC 3.6.1.15, 3.6.1.39, 3.6.1.5)
  H2O + H+ + 5-Methylcytosine => NH3 + Thymine (EC 3.5.4.1)
  Phosphate + Thymidine <=> Thymine + deoxyribose-1-phosphate (EC 2.4.2.2, 2.4.2.4)
  Phosphate + Deoxyuridine <=> Uracil + deoxyribose-1-phosphate (EC 2.4.2.1, 2.4.2.23, 2.4.2.3)
  H2O + Trimetaphosphate => H+ + Triphosphate (EC 3.6.1.2)
  H2O + 2',3'-Cyclic UMP => H+ + 3'-UMP (EC 3.1.4.16)
  H2O + 3'-UMP => Phosphate + Uridine (EC 3.1.3.6)
  ATP + Uridine <=> ADP + H+ + UMP (EC 2.7.1.48)
  H2O + UMP => Phosphate + Uridine (EC 3.1.3.5)
  GTP + Uridine <=> GDP + H+ + UMP (EC 2.7.1.48)
  ITP + Uridine <=> H+ + IDP + UMP (EC 2.7.1.48)
  ATP + IDP <=> ADP + ITP (EC 2.7.4.6)
  H2O + 2',3'-Cyclic CMP => H+ + 3'-CMP (EC 3.1.4.16)
  H2O + 3'-CMP => Phosphate + Cytidine (EC 3.1.3.6)
  UTP + Cytidine <=> UDP + CMP + H+ (EC 2.7.1.48)
  NADPH + H+ + trdox <=> NADP + trdrd (EC 1.6.4.5, 1.8.1.9)
  GTP + Cytidine <=> GDP + CMP + H+ (EC 2.7.1.-, 2.7.1.48)
  H2O + CTP + H+ => NH3 + UTP (EC 3.5.4.13)
  ATP + NH3 + UTP <=> ADP + Phosphate + CTP + 2 H+ (EC 6.3.4.2)
  H2O + CTP => Phosphate + H+ + CDP (EC 3.6.1.15, 3.6.1.5)
  ATP + CDP <=> ADP + CTP (EC 2.7.4.6)
  H2O + ATP + L-Glutamine + UTP <=> ADP + Phosphate + L-Glutamate + CTP + 2 H+ (EC 6.3.4.2)
  H2O + Uridine => Uracil + D-Ribose (EC 3.2.2.3, 3.2.2.8)
  ATP + Thymidine <=> ADP + H+ + dTMP (EC 2.7.1.21)
  H2O + dTMP <=> Phosphate + Thymidine (EC 3.1.3.35, 3.1.3.5)
  H2O + dCMP => Phosphate + Deoxycytidine (EC 3.1.3.-, 3.1.3.5)
  ATP + Deoxycytidine <=> ADP + H+ + dCMP (EC 2.7.1.145, 2.7.1.74)
  ATP + dCMP <=> ADP + dCDP (EC 2.7.4.14, 2.7.4.25)
  H2O + dCDP => Phosphate + H+ + dCMP (EC 3.6.1.12, 3.6.1.6)
  H2O + 5-10-Methylenetetrahydrofolate + dCMP <=> Tetrahydrofolate + 5-Hydroxymethyldeoxycytidylate (EC 2.1.2.8)
  H2O + dCTP => PPi + H+ + dCMP (EC 3.6.1.12, 3.6.1.65, 3.6.1.9)
  H2O + H+ + Cytidine => NH3 + Uridine (EC 3.5.4.5)
  H2O + dTDP => Phosphate + H+ + dTMP (EC 3.6.1.5, 3.6.1.6)
  ATP + dTMP <=> ADP + dTDP (EC 2.7.4.12, 2.7.4.13, 2.7.4.9)
  ATP + dTDP <=> ADP + TTP (EC 2.7.4.6)
  H2O + TTP => Phosphate + H+ + dTDP (EC 3.6.1.15, 3.6.1.39, 3.6.1.5)
  ATP + dUMP <=> ADP + dUDP (EC 2.7.4.4, 2.7.4.9)
  ATP + dUDP <=> ADP + dUTP (EC 2.7.4.6)
  H2O + dUTP => Phosphate + H+ + dUDP (EC 3.6.1.15, 3.6.1.39)
  ATP + Deoxyuridine <=> ADP + H+ + dUMP (EC 2.7.1.21)
  5-10-Methylenetetrahydrofolate + dUMP => dTMP + Dihydrofolate (EC 2.1.1.45)
  H2O + H+ + dCTP <=> NH3 + dUTP (EC 3.5.4.13)
  ATP + dCDP <=> ADP + dCTP (EC 2.7.4.6)
  H2O + H+ + Deoxycytidine => NH3 + Deoxyuridine (EC 3.5.4.14, 3.5.4.5)
  5-10-Methylenetetrahydrofolate + dUMP + FADH2 => FAD + Tetrahydrofolate + dTMP (EC 2.1.1.148)

Scenario: dTMP to dTTP
  H2O + UDP => Phosphate + H+ + UMP (EC 3.6.1.5, 3.6.1.6)
  ATP + UMP <=> ADP + UDP (EC 2.7.4.14, 2.7.4.22, 2.7.4.4)
  ATP + UDP <=> ADP + UTP (EC 2.7.4.6)
  AMP + UTP <=> ADP + UDP (EC 2.7.4.10)
  H2O + CMP <=> ribose-5-phosphate + Cytosine (EC 3.2.2.10)
  H2O + H+ + Cytosine => NH3 + Uracil (EC 3.5.4.1)
  PPi + UMP <=> Uracil + PRPP (EC 2.4.2.9)
  Phosphate + Uridine <=> Uracil + Ribose 1-phosphate (EC 2.4.2.2, 2.4.2.3)
  Phosphate + Cytidine <=> Cytosine + Ribose 1-phosphate (EC 2.4.2.2)
  H2O + Cytidine <=> D-Ribose + Cytosine (EC 3.2.2.3, 3.2.2.8)
  H2O + CMP => Phosphate + Cytidine (EC 3.1.3.5, 3.1.3.91)
  ATP + Cytidine <=> ADP + CMP + H+ (EC 2.7.1.-, 2.7.1.213, 2.7.1.48)
  ATP + CMP <=> ADP + CDP (EC 2.7.4.14, 2.7.4.25)
  H2O + CDP => Phosphate + CMP + H+ (EC 3.6.1.5, 3.6.1.6)
  H2O + UppppU => UTP + 2 H+ + UMP (EC 3.6.1.17)
  H2O + UTP => Phosphate + UDP + H+ (EC 3.6.1.15, 3.6.1.39, 3.6.1.5)
  H2O + H+ + 5-Methylcytosine => NH3 + Thymine (EC 3.5.4.1)
  Phosphate + Thymidine <=> Thymine + deoxyribose-1-phosphate (EC 2.4.2.2, 2.4.2.4)
  Phosphate + Deoxyuridine <=> Uracil + deoxyribose-1-phosphate (EC 2.4.2.1, 2.4.2.23, 2.4.2.3)
  ATP + Thymidine <=> ADP + H+ + dTMP (EC 2.7.1.21)
  ATP + dTMP <=> ADP + dTDP (EC 2.7.4.12, 2.7.4.13, 2.7.4.9)
  H2O + dTDP => Phosphate + H+ + dTMP (EC 3.6.1.5, 3.6.1.6)
  H2O + Trimetaphosphate => H+ + Triphosphate (EC 3.6.1.2)
  H2O + 2',3'-Cyclic UMP => H+ + 3'-UMP (EC 3.1.4.16)
  H2O + 3'-UMP => Phosphate + Uridine (EC 3.1.3.6)
  ATP + Uridine <=> ADP + H+ + UMP (EC 2.7.1.48)
  H2O + UMP => Phosphate + Uridine (EC 3.1.3.5)
  GTP + Uridine <=> GDP + H+ + UMP (EC 2.7.1.48)
  ITP + Uridine <=> H+ + IDP + UMP (EC 2.7.1.48)
  ATP + IDP <=> ADP + ITP (EC 2.7.4.6)
  H2O + 2',3'-Cyclic CMP => H+ + 3'-CMP (EC 3.1.4.16)
  H2O + 3'-CMP => Phosphate + Cytidine (EC 3.1.3.6)
  UTP + Cytidine <=> UDP + CMP + H+ (EC 2.7.1.48)
  NADPH + H+ + trdox <=> NADP + trdrd (EC 1.6.4.5, 1.8.1.9)
  GTP + Cytidine <=> GDP + CMP + H+ (EC 2.7.1.-, 2.7.1.48)
  H2O + CTP + H+ => NH3 + UTP (EC 3.5.4.13)
  ATP + NH3 + UTP <=> ADP + Phosphate + CTP + 2 H+ (EC 6.3.4.2)
  H2O + CTP => Phosphate + H+ + CDP (EC 3.6.1.15, 3.6.1.5)
  ATP + CDP <=> ADP + CTP (EC 2.7.4.6)
  H2O + ATP + L-Glutamine + UTP <=> ADP + Phosphate + L-Glutamate + CTP + 2 H+ (EC 6.3.4.2)
  H2O + Uridine => Uracil + D-Ribose (EC 3.2.2.3, 3.2.2.8)
  H2O + dCMP => Phosphate + Deoxycytidine (EC 3.1.3.-, 3.1.3.5)
  ATP + Deoxycytidine <=> ADP + H+ + dCMP (EC 2.7.1.145, 2.7.1.74)
  ATP + dCMP <=> ADP + dCDP (EC 2.7.4.14, 2.7.4.25)
  H2O + dCDP => Phosphate + H+ + dCMP (EC 3.6.1.12, 3.6.1.6)
  H2O + 5-10-Methylenetetrahydrofolate + dCMP <=> Tetrahydrofolate + 5-Hydroxymethyldeoxycytidylate (EC 2.1.2.8)
  H2O + dCTP => PPi + H+ + dCMP (EC 3.6.1.12, 3.6.1.65, 3.6.1.9)
  H2O + H+ + Cytidine => NH3 + Uridine (EC 3.5.4.5)
  ATP + dTDP <=> ADP + TTP (EC 2.7.4.6)
  H2O + TTP => Phosphate + H+ + dTDP (EC 3.6.1.15, 3.6.1.39, 3.6.1.5)
  ATP + dUMP <=> ADP + dUDP (EC 2.7.4.4, 2.7.4.9)
  ATP + dUDP <=> ADP + dUTP (EC 2.7.4.6)
  H2O + dUTP => Phosphate + H+ + dUDP (EC 3.6.1.15, 3.6.1.39)
  ATP + Deoxyuridine <=> ADP + H+ + dUMP (EC 2.7.1.21)
  5-10-Methylenetetrahydrofolate + dUMP => dTMP + Dihydrofolate (EC 2.1.1.45)
  H2O + H+ + dCTP <=> NH3 + dUTP (EC 3.5.4.13)
  ATP + dCDP <=> ADP + dCTP (EC 2.7.4.6)
  H2O + H+ + Deoxycytidine => NH3 + Deoxyuridine (EC 3.5.4.14, 3.5.4.5)
  5-10-Methylenetetrahydrofolate + dUMP + FADH2 => FAD + Tetrahydrofolate + dTMP (EC 2.1.1.148)

Name of this SEED subsystem: pyrimidine conversions (part 2 of 2)